Simplified schematic representation of the mammalian target of rapamycin (mTOR) signaling pathway.Notes: Red, pathway inhibitor; Green, pathway activator; Blue, mTOR complex protein.Abbreviation: NOS, not otherwise specified
Treating metastatic soft-tissue or bone sarcomas – potential role of ridaforolimus. Vicki L Keedy. Onco Targets Ther. 2012;5:153-160. PMC3428242, F1

Possible Homo sapiens genes, matched automatically to the figure's text: TSC2, TSC1, PTEN, RHEB, RICTOR, MTOR, MLST8, RHO
